TMEM168 (Homo sapiens): relations recorded in Comparative Toxicogenomics Database

TMEM168 is affected by 2,3,7,8-tetrachlorodibenzodioxine [PMID 20106945, 21632981, 29704546]; Arsenic [PMID 25304211]; CH-223191 [PMID 29704546]; Copper [PMID 20971185]; FR900359 [PMID 37730182]; N(alpha)-methyl-L-tryptophan [PMID 31054353]; Resveratrol [PMID 23557933]; Selenium [PMID 19244175]; acrylamide [PMID 32763439]; aristolochic acid A [PMID 33212167]; benzo[a]pyrene [PMID 27901495]; butanal [PMID 26079696]; cobalt dichloride [PMID 19320972, 19376846]; copper(II) sulfate [PMID 19549813]; coumestrol [PMID 19167446]; cyclosporin A [PMID 20106945]; disodium selenite [PMID 18175754]; doxorubicin [PMID 29803840]; ethyl methanesulfonate [PMID 23649840]; fulvestrant [PMID 31601247]; leflunomide [PMID 28988120]; methylmercury chloride [PMID 28001369]; paracetamol [PMID 26690555]; quercetin [PMID 21632981]; sunitinib [PMID 31533062].
TMEM168 is affected by temozolomide [PMID 31758290]; testosterone [PMID 33359661]; valproic acid [PMID 29154799].